RHEA:72323: thiosulfate(out) + 3 Na(+)(out) = thiosulfate(in) + 3 Na(+)(in)

Left side:
- thiosulfate [trioxidosulfanidosulfate(1−)] (outside): CHEBI:33542; formula HO3S2, charge -1; SMILES O=S(=O)([O-])S
- 3 x Na(+) [sodium(1+)] (outside): CHEBI:29101; formula Na, charge 1; SMILES [Na+]
Right side:
- thiosulfate [trioxidosulfanidosulfate(1−)] (inside): CHEBI:33542; formula HO3S2, charge -1; SMILES O=S(=O)([O-])S
- 3 x Na(+) [sodium(1+)] (inside): CHEBI:29101; formula Na, charge 1; SMILES [Na+]
Reaction SMILES (left to right): [H]SS(=O)(=O)[O-].[Na+].[Na+].[Na+]>>[H]SS(=O)(=O)[O-].[Na+].[Na+].[Na+]
Status: approved, transport across a membrane, chemically balanced.

Enzymes curated in Swiss-Prot (3 proteins, 3 organisms):
- Rattus norvegicus (Rat): Slc13a1, Solute carrier family 13 member 1 (Q07782; experimental; PMID:8175644, PMID:8300634)
- Homo sapiens (Human): SLC13A1, Solute carrier family 13 member 1 (Q9BZW2; by similarity)
- Mus musculus (Mouse): Slc13a1, Solute carrier family 13 member 1 (Q9JHI4; by similarity)

Literature: PMID:8300634, PMID:8175644
